Alanine--tRNA ligase, mitochondrial (gene AARS2, UniProt Q5JTZ9, HMDBP10671, locus 6p21.1); also called AlaRS, Alanine--tRNA ligase, Alanyl-tRNA synthetase-like, Alanyl-tRNA synthetase

Organism: Homo sapiens
Type: enzyme
EC: 6.1.1.7, 6.-.-.-
Location: Mitochondrion matrix
General function: Involved in nucleotide binding
Specific function: Catalyzes the attachment of alanine to tRNA(Ala) in a two-step reaction: alanine is first activated by ATP to form Ala-AMP and then transferred to the acceptor end of tRNA(Ala). Also edits incorrectly charged tRNA(Ala) via its editing domain (By similarity).
Domains: tRNA_SAD (PF07973), tRNA-synt_2c (PF01411)

Reactions:
reaction R03038 (experimental data)

Pathways:
Alanine, aspartate and glutamate metabolism (map00250); Aminoacyl-tRNA biosynthesis (map00970); Lactic Acidemia (SMP00313); Primary Hyperoxaluria Type I (SMP00352); Pyruvate Carboxylase Deficiency (SMP00350)

Associated metabolites:
L-Alanine (PMID 17139284, 17016423, 10871402, 8601277, 7742303); Adenosine triphosphate; Adenosine monophosphate; Pyrophosphate

Gene Ontology:
Biological process: mitochondrial respiratory chain complex assembly; mitochondrial alanyl-tRNA aminoacylation
Cellular component: mitochondrion
Component: cell part; intracellular part; cytoplasm
Function: ligase activity, forming carbon-oxygen bonds; ligase activity; nucleic acid binding; alanine-trna ligase activity; ligase activity, forming aminoacyl-trna and related compounds; aminoacyl-trna ligase activity; atp binding; binding; nucleotide binding; catalytic activity; nucleoside binding; adenyl nucleotide binding; adenyl ribonucleotide binding; purine nucleoside binding
Molecular function: alanine-tRNA ligase activity; tRNA binding; ATP binding; metal ion binding
Process: biosynthetic process; macromolecule metabolic process; rna metabolic process; ncrna metabolic process; trna metabolic process; trna aminoacylation; trna aminoacylation for protein translation; macromolecule biosynthetic process; cellular macromolecule biosynthetic process; translation; metabolic process; cellular macromolecule metabolic process; alanyl-trna aminoacylation

References:
PMID 14574404, PMID 15489334, PMID 15779907, PMID 10574462